L-serine biosynthesis in Oryctolagus cuniculus (Rabbit)

Class: Amino-acid biosynthesis

Sub-pathway: L-serine from 3-phospho-D-glycerate
Step 2 of 3: Phosphoserine aminotransferase, gene PSAT1, UniProt P10658, EC 2.6.1.52
  O-phospho-L-serine + 2-oxoglutarate = 3-phosphooxypyruvate + L-glutamate [RHEA:14329]
  Cofactors: pyridoxal 5'-phosphate
  Function: Involved in L-serine biosynthesis via the phosphorylated pathway, a three-step pathway converting the glycolytic intermediate 3-phospho-D-glycerate into L-serine. Catalyzes the second step, that is the pyridoxal 5'-phosphate-dependent transamination of 3-phosphohydroxypyruvate and L-glutamate to O-phosphoserine (OPS) and alpha-ketoglutarate. Acts as an inhibitor of ferroptosis in response to interferon-gamma (IFNG) by promoting GPX4 stability: following phosphorylation by CAMK2A, PSAT1 interacts with GPX4 and provides 2-oxoglutarate to EGLN3, leading to GPX4 hydroxylation and stability.
  Evidence for the pathway: by similarity
